2-Benzylmalic acid (cpd31257) in ModelSEED biochemistry

formula C11H10O5, charge -2, mass 224.0685; SMILES O=C([O-])CC(O)(Cc1ccccc1)C(=O)[O-]; InChIKey ZNAJIKYTBCGAQQ-LLVKDONJSA-L

Synonyms: 2-Benzylmalate

KEGG C20653

Formed in:
- H2O + Acetyl-CoA + Phenylpyruvate => CoA + H+ + 2-Benzylmalic acid (rxn40284)
Consumed in:
- 2-Benzylmalic acid <=> 3-Benzylmalic acid (rxn40285)